Reaction class: S1a-S3a:*-S3a:C1c-C1c
KEGG reaction class RC00946 (atom-type changes at the reaction centre, the different atoms and the matched atoms)

## Substrate-product pairs
* R'C(R)SH / R'C(R)S-S(R)CR'

## Reactions
* Oxygen + 2 R'C(R)SH <=> R'C(R)S-S(R)CR' + Hydrogen peroxide (R00057)
